Organism: Homo sapiens

Regulation collected from pathway and interaction resources:
Binding partners, no direction known: MAGEC1 [HPRD, SPIKE; PMID 17137291, 17145710]

Intercellular roles and location: intracellular

Target: ECHDC2
Identifier: Q86YB7
Protein name: Enoyl-CoA hydratase domain-containing protein 2, mitochondrial